# Iris
Organism: Homo sapiens
Source: UniProt tissue, tissue

Members (13):
1. ASB10, GNAT1, LOXL1, MYOC, OPTC, PTGDR, STRA6, TMEM98, TRIM63, TSPAN10, UBL5, VSX1, WDR36